Menaquinone biosynthesis in Zymomonas mobilis subsp. mobilis (strain ATCC 31821 / ZM4 / CP4)

Class: Quinol/quinone metabolism

Sub-pathway: menaquinol from 1,4-dihydroxy-2-naphthoate
Step 2 of 2: Ubiquinone/menaquinone biosynthesis C-methyltransferase UbiE, gene ubiE (ZMO1188), UniProt Q9X3X2, EC 2.1.1.163, 2.1.1.201
  a 2-demethylmenaquinol + S-adenosyl-L-methionine = a menaquinol + S-adenosyl-L-homocysteine + H(+) [RHEA:42640]
  a 2-methoxy-6-(all-trans-polyprenyl)benzene-1,4-diol + S-adenosyl-L-methionine = a 5-methoxy-2-methyl-3-(all-trans-polyprenyl)benzene-1,4-diol + S-adenosyl-L-homocysteine + H(+) [RHEA:28286]
  Function: Methyltransferase required for the conversion of demethylmenaquinol (DMKH2) to menaquinol (MKH2) and the conversion of 2-polyprenyl-6-methoxy-1,4-benzoquinol (DDMQH2) to 2-polyprenyl-3-methyl-6-methoxy-1,4-benzoquinol (DMQH2).
  Evidence for the pathway: by sequence model
